Automatic matches of the figure's words to Homo sapiens gene names (unchecked): AKT2, AKT3, AKT1

Caption: Apoptotic signaling pathways by Se@TP in H1N1 infection of MDCK cells. The main signaling pathway of ROS-mediated AKT and p53 signaling pathways.
Paper: The Inhibition of H1N1 Influenza Virus-Induced Apoptosis by Surface Decoration of Selenium Nanoparticles with β-Thujaplicin through Reactive Oxygen Species-Mediated AKT and p53 Signaling Pathways. Changbing Wang, et al. ACS Omega. 2020 Dec 1;5(47):30633-30642. PMC7711941, F15
Pathway figure: Apoptotic signaling pathways by Se@TP in H1N1 infection of MDCK cells
